Organism: Homo sapiens

Ligands in cell-cell communication lists:
1. CD55 (Complement decay-accelerating factor): listed by Baccin 2019 (via LIANA), CellChatDB v2, CellPhoneDB v5, CellTalkDB, Cellinker (via LIANA), ConnectomeDB2025, HPMR (via LIANA), LIANA consensus, LRdb, NicheNet v2, OmniPath ligrecextra, connectomeDB2020; ADGRE signalling; cell-cell contact; ligand-receptor; plasma membrane; secreted ligand; stimulation; PMID 31462748, 11297558, 12417446, 10540231, 9064337, 33992645
2. THY1 (Thy-1 membrane glycoprotein): listed by CellChatDB v2, CellPhoneDB v5, ConnectomeDB2025, ICELLNET v2; ADGRE signalling; cell-cell contact; Adhesion by antigen THY1; adhesion-adhesion; Adhesion GPCR; PMID 31462748, 22210915
3. ITGAV+ITGB3: listed by CellChatDB v2, CellPhoneDB v5, ICELLNET v2; ADGRE signalling; cell-cell contact; Signaling by Integrin; ligand-receptor; Cell adhesion: Adhesion GPCR; PMID 31462748, 15576472
4. LPAR1 (Lysophosphatidic acid receptor 1): listed by CellChatDB v2, CellPhoneDB v5, ICELLNET v2; ADGRE signalling; cell-cell contact; Signaling by Lysophosphatidic acid receptor; receptor-receptor; Adhesion GPCR; PMID 31462748, 21978933
5. LPAR2 (Lysophosphatidic acid receptor 2): listed by CellChatDB v2, CellPhoneDB v5; ADGRE signalling; cell-cell contact; Signaling by Lysophosphatidic acid receptor; receptor-receptor; PMID 31462748
6. LPAR3 (Lysophosphatidic acid receptor 3): listed by CellChatDB v2, CellPhoneDB v5; ADGRE signalling; cell-cell contact; Signaling by Lysophosphatidic acid receptor; receptor-receptor; PMID 31462748
7. SFTPD (Pulmonary surfactant-associated protein D): listed by CellChatDB v2, CellPhoneDB v5; ADGRE signalling; cell-cell contact; ligand-receptor; PMID 31462748
8. Glycerol: listed by MetaLinksDB; metabolite binding; score 598
9. ITGA5 (Integrin alpha-5): listed by ConnectomeDB2025; PMID 15576472
10. ITGA5+ITGB1: listed by ICELLNET v2; Cell adhesion: Adhesion GPCR; PMID 15576472
11. ITGAV+ITGB1: listed by CellChatDB v2; ADGRE signalling; cell-cell contact; PMID 31462748
12. ITGB1 (Integrin beta-1): listed by ConnectomeDB2025; PMID 15576472
13. ITGB1+ITGAV: listed by CellPhoneDB v5; Signaling by Integrin; ligand-receptor
14. Sulfate: listed by MetaLinksDB; metabolite binding; score 599

Receptor: ADGRE5
Protein name: Adhesion G protein-coupled receptor E5